Organism: Phocaeicola vulgatus (strain ATCC 8482 / DSM 1447 / JCM 5826 / CCUG 4940 / NBRC 14291 / NCTC 11154) (Bacteroides vulgatus)

Member: D-alanine--D-alanine ligase, gene ddl (BVU_0547), UniProt A6KXU3, EC 6.3.2.4
  2 D-alanine + ATP = D-alanyl-D-alanine + ADP + phosphate + H(+) [RHEA:11224]
  Cofactors: Mg(2+), Mn(2+)
  Location: Cytoplasm
  Evidence for the pathway: by sequence model
Member: Phospho-N-acetylmuramoyl-pentapeptide-transferase, gene mraY (BVU_1400), UniProt A6L074, EC 2.7.8.13
  UDP-N-acetyl-alpha-D-muramoyl-L-alanyl-gamma-D-glutamyl-meso-2,6-diaminopimeloyl-D-alanyl-D-alanine + di-trans,octa-cis-undecaprenyl phosphate = di-trans,octa-cis-undecaprenyl diphospho-N-acetyl-alpha-D-muramoyl-L-alanyl-D-glutamyl-meso-2,6-diaminopimeloyl-D-alanyl-D-alanine + UMP [RHEA:28386]
  Cofactors: Mg(2+)
  Location: Cell inner membrane; Multi-pass membrane protein
  Evidence for the pathway: by sequence model
Member: UDP-N-acetylmuramate--L-alanine ligase, gene murC (BVU_1396), UniProt A6L070, EC 6.3.2.8
  UDP-N-acetyl-alpha-D-muramate + L-alanine + ATP = UDP-N-acetyl-alpha-D-muramoyl-L-alanine + ADP + phosphate + H(+) [RHEA:23372]
  Location: Cytoplasm
  Function: Cell wall formation.
  Evidence for the pathway: by sequence model
Member: UDP-N-acetylmuramoyl-L-alanyl-D-glutamate--2,6-diaminopimelate ligase, gene murE (BVU_1401), UniProt A6L075, EC 6.3.2.13
  UDP-N-acetyl-alpha-D-muramoyl-L-alanyl-D-glutamate + meso-2,6-diaminopimelate + ATP = UDP-N-acetyl-alpha-D-muramoyl-L-alanyl-gamma-D-glutamyl-meso-2,6-diaminopimelate + ADP + phosphate + H(+) [RHEA:23676]
  Cofactors: Mg(2+)
  Location: Cytoplasm
  Evidence for the pathway: by sequence model
Member: UDP-N-acetylglucosamine--N-acetylmuramyl-(pentapeptide) pyrophosphoryl-undecaprenol N-acetylglucosamine transferase, gene murG (BVU_1397), UniProt A6L071, EC 2.4.1.227
  di-trans,octa-cis-undecaprenyl diphospho-N-acetyl-alpha-D-muramoyl-L-alanyl-D-glutamyl-meso-2,6-diaminopimeloyl-D-alanyl-D-alanine + UDP-N-acetyl-alpha-D-glucosamine = di-trans,octa-cis-undecaprenyl diphospho-[N-acetyl-alpha-D-glucosaminyl-(1->4)]-N-acetyl-alpha-D-muramoyl-L-alanyl-D-glutamyl-meso-2,6-diaminopimeloyl-D-alanyl-D-alanine + UDP + H(+) [RHEA:31227]
  Location: Cell inner membrane; Peripheral membrane protein; Cytoplasmic side
  Function: Cell wall formation. Catalyzes the transfer of a GlcNAc subunit on undecaprenyl-pyrophosphoryl-MurNAc-pentapeptide (lipid intermediate I) to form undecaprenyl-pyrophosphoryl-MurNAc-(pentapeptide)GlcNAc (lipid intermediate II).
  Evidence for the pathway: by sequence model

Pathway: peptidoglycan biosynthesis (cell wall biogenesis) in Phocaeicola vulgatus (strain ATCC 8482 / DSM 1447 / JCM 5826 / CCUG 4940 / NBRC 14291 / NCTC 11154) (Bacteroides vulgatus).
